Candidate Homo sapiens genes, from OCR of the figure and alias matching: LBP, TLR2, TLR6, CD14, RAC1, DES, TIRAP, TLR9, TLR3, TAB2, TRAF6, IRF7, IRF3, CD40, CD86, STAC

Caption: Toll-like receptor signaling pathway. The KEGG pathway enrichment analysis was performed by DAVID. Genes that differently expressed in HKDM-∆EseN mutant compared to HKDM infected by WT indicated by red star and are significant (p < 0.05 and q < 0.05). Red arrow indicates up-regulation. Blue arrow indicates downregulation. Numbers indicate log2 fold change in HKDM-∆EseN vs. HKDM-WT.
Paper: Edwardsiella ictaluri T3SS Effector EseN Modulates Expression of Host Genes Involved in the Immune Response. Lidiya P. Dubytska, et al. Microorganisms. 2022 Jul;10(7):1334. PMC9323599, F3
Pathway figure: Edwardsiella ictaluri T3SS Effector EseN Modulates Expression of Host Genes Involved in the Immune Response
